Organism: Mus musculus

Ligands in cell-cell communication lists:
- Crp (C-reactive protein): listed by ConnectomeDB2025; inferred from the human pair; PMID 33790888, 27207525
- Fgl2 (Fibroleukin): listed by ConnectomeDB2025; PMID 38902261
- Lgals3 (Galectin-3): listed by NicheNet v1; predicted

Receptor: Fcgr2b